Pathway figure: Pathways and localization of astaxanthin biosynthesis and esterification in Haematococcus algae
Paper: Astaxanthin: Past, Present, and Future. Yasuhiro Nishida, et al. Mar Drugs. 2023 Oct;21(10):514. PMC10608541, F13
Text mining of the figure suggests these Homo sapiens genes: KLHL27, FAS, DGAT1, DGAT2

Caption: Pathways and localization of astaxanthin biosynthesis and esterification in Haematococcus algae. ACCase, acetyl CoA carboxylase; DGAT, diacylglycerol acyltransferase; FAS, fatty acid synthase; FA, fatty acid; SAD, stearoyl acyl carrier protein desaturase; TAG, triacylglycerol. Other enzyme abbreviations are listed in the main text. This figure was reproduced from ref. [410] with the permission of the publisher.
